Relations of Homo sapiens AICDA in Comparative Toxicogenomics Database, through Pathway Commons
Pathway Commons computed the links between genes from records about chemicals. Many just mean that two genes share a chemical or a treatment in the cited papers.

AICDA has its expression controlled by TNF.
AICDA has its state changed by ADIPOQ [PMID 19081562, 19139166]; AKR1C3 [PMID 19010312, 19139166, 20036328]; BMP15 [PMID 19139166, 22366471]; BMP2 [PMID 19139166, 23313114]; CGA [PMID 19139166, 19501113, 20378682, 22451503]; CGB3 [PMID 8263139, 18191855, 19139166, 19368227, 20130263, 22429990 and 2 more]; CGB5 [PMID 8263139, 18191855, 19139166, 19368227, 20130263, 22429990 and 2 more]; CGB8 [PMID 8263139, 18191855, 19139166, 19368227, 20130263, 22429990 and 2 more]; COMT [PMID 15288375, 19139166]; CYP19A1 [PMID 9435150, 16024248, 16030167, 16054388, 16569475, 19139166 and 4 more]; CYP1A1 [PMID 19139166, 31374317]; CYP2C19 [PMID 9714305, 19139166]; ESR1 [PMID 16061840, 19139166]; ESRRA [PMID 19139166, 20351196]; FGF8 [PMID 19139166]; FGF9 [PMID 19139166, 22798350]; FSHB [PMID 8263139, 17028438, 18535249, 19081562, 19139166, 19501113 and 12 more]; GDF9 [PMID 19139166, 22366471]; HSD17B1 [PMID 16054388, 18855374, 19139166]; HSD17B12 [PMID 16166196, 17280614, 17641292, 19139166]; HSD17B2 [PMID 16054388, 19139166]; HSD17B4 [PMID 16054388, 19139166]; HSD17B7 [PMID 16054388, 19139166]; IGF1 [PMID 17656051, 19081562, 19139166, 21239528, 21315524, 22798350 and 2 more]; IGF2 [PMID 19139166, 24055520].
AICDA has its state changed by LHB [PMID 8263139, 19139166, 19394185, 23433069]; NAMPT [PMID 19139166, 23315983]; PRL [PMID 2943108, 12650681, 19139166]; SULT1E1 [PMID 19139166]; TGFB1 [PMID 18635743, 19139166]; TNF [PMID 16030167, 19139166].
AICDA is affected by 17beta-estradiol [PMID 19139166]; 4,4'-diisothiocyano-trans-stilbene-2,2'-disulfonic acid [PMID 23589568]; Arsenic [PMID 25304211]; Arsenic Trioxide [PMID 21570118]; aristolochic acid A [PMID 33212167]; benzo[a]pyrene [PMID 27901495]; dimethyl sulfoxide [PMID 24834073]; imatinib methanesulfonate [PMID 21570118]; perfluorooctanoic acid [PMID 36326898]; rac-1,2-dichloropropane [PMID 30452740]; silicon dioxide [PMID 25895662]; tamoxifen [PMID 19139166]; zearalenone [PMID 27757495].
AICDA is in a complex with ESR1.